Map: CGAS-STING signaling
KEGG network variation map nt06520, Homo sapiens
Category: Pathway view; Immune system

Members:
* cGAS-STING signaling pathway (N00395): DNA -> CGAS -> cGAMP -> STING1 -> TBK1 -> IRF3 => (IFNA,IFNB)
* HSV UL41 to cGAS-STING signaling pathway (N00569): UL41 -| CGAS
* HSV ICP0 to cGAS-STING signaling pathway (N00570): ICP0 -| STING1
* HCMV UL82 to cGAS-STING signaling pathway (N00396): UL82 -| STING1
* Shigella IpaJ to cGAS-STING signaling pathway (N00946): IpaJ -| ARF1 -> TMEM173
* Shigella Ipa4.5 to cGAS-STING signaling pathway (N00947): Ipa4.5 -| TBK1
* HIV Vpu/Vif/Vpr to cGAS-STING signaling pathway (N00440): (Vpu,Vif,Vpr) -| IRF3
* DNA degradation by extracellular/endolysosomal DNAse (N01571): (TREX1,DNASE1,DNASE2) -| DNA
* RNASEH2-mediated RNA degradation in RNA-DNA hybrids (N01572): RNASEH2 -| DNA
* SAMHD1-mediated dNTP degradation (N01573): SAMHD1 -| dNTP

Diseases:
* Aicardi-Goutieres syndrome (H00290)

Cross-references:
* PATH: hsa04623
